Insulin signaling pathway
Signed signalling graph, receptors to effectors. Organism: Homo sapiens.
Genes (135): ACACA, ACACB, AKT1, AKT2, AKT3, ARAF, BAD, BRAF, CALM1, CALM2, CALM3, CALML3, CALML5, CALML6, CBL, CBLB, CBLC, CRK, CRKL, EIF4E, EIF4E1B, EIF4E2, EIF4EBP1, ELK1, EXOC7, FASN, FBP1, FBP2, FOXO1, G6PC1, G6PC2, G6PC3, GCK, GRB2, GSK3B, GYS1, GYS2, HK1, HK2, HK3, HKDC1, HRAS, IKBKB, INPP5K, INPPL1, INS, INSR, IRS1, IRS2, IRS4, KRAS, LIPE, MAP2K1, MAP2K2, MAPK1, MAPK10, MAPK3, MAPK8, MAPK9, MKNK1, MKNK2, MTOR, NRAS, PCK1, PCK2, PDE3B, PDPK1, PHKA1, PHKA2, PHKB, PHKG1, PHKG2, PIK3CA, PIK3CB, PIK3CD, PIK3CG, PIK3R1, PIK3R2, PIK3R3, PIK3R5, PKLR, PPARGC1A, PPP1CA, PPP1CB, PPP1CC, PPP1R3A, PPP1R3B, PPP1R3C, PPP1R3D, PPP1R3E, PPP1R3F, PRKAA1, PRKAA2, PRKAB1, PRKAB2, PRKACA, PRKACB, PRKACG, PRKAG1, PRKAG2, PRKAG3, PRKAR1A, PRKAR1B, PRKAR2A, PRKAR2B, PRKCI, PRKCZ, PTPN1, PTPRF, PYGB, PYGL, PYGM, RAF1, RAPGEF1, RHEB, RHOQ, RPS6, RPS6KB1, RPS6KB2, SH2B2, SHC1, SHC2, SHC3, SHC4, SLC2A4, SOCS1, SOCS2, SOCS3, SOCS4, SOS1, SOS2, SREBF1, TRIP10, TSC1, TSC2

- PTPRF activates (+) SHC2
- PTPRF inhibits (-) INSR; IRS1
- CRK (any of CRK, CRKL) activates (+) TRIP10 RHOQ; EXOC7 RHOQ
- PTPN1 inhibits (-) INSR; IRS1
- PRKAG2 (any of PRKAG2, PRKAG3, PRKAA1, PRKAA2, PRKAB1, PRKAB2, PRKAG1) inhibits (-) ACACA
- INS activates (+) INSR
- INPP5K inhibits (-) 1-phosphatidyl-1D-myo-inositol 3,4,5-trisphosphate
- INPPL1 inhibits (-) 1-phosphatidyl-1D-myo-inositol 3,4,5-trisphosphate
- IKBKB inhibits (-) IRS1
- MAPK8 (any of MAPK8, MAPK9, MAPK10) inhibits (-) IRS1
- SOCS4 (any of SOCS4, SOCS1, SOCS2, SOCS3) inhibits (-) INSR
- INSR activates (+) SHC2; RAPGEF1 CBLC; SH2B2; IRS1
- IRS1 (any of IRS1, IRS4, IRS2) activates (+) GRB2; PIK3R5
- PIK3R5 (any of PIK3R5, PIK3CA, PIK3CB, PIK3CD, PIK3CG, PIK3R1, PIK3R2, PIK3R3) activates (+) 1-phosphatidyl-1D-myo-inositol 3,4,5-trisphosphate
- 1-phosphatidyl-1D-myo-inositol 3,4,5-trisphosphate activates (+) MTOR; PRKCI; PDPK1
- PDPK1 activates (+) RPS6KB1; AKT3; PRKCI
- PRKCI (any of PRKCI, PRKCZ) activates (+) SREBF1; SLC2A4
- SREBF1 activates (+) FASN; PKLR; ACACA; GCK
- GCK (any of GCK, HK1, HK2, HK3, HKDC1) activates (+) Glycolysis
- ACACA (any of ACACA, ACACB) activates (+) Fatty acid biosynthesis
- PKLR activates (+) Glycolysis
- FASN activates (+) Fatty acid biosynthesis
- AKT3 (any of AKT3, AKT1, AKT2) activates (+) PPP1CA; MTOR; PDE3B; SLC2A4
- AKT3 (any of AKT3, AKT1, AKT2) inhibits (-) TSC1 TSC2; FOXO1; BAD; GSK3B
- GSK3B inhibits (-) GYS1
- BAD activates (+) Apoptosis
- FOXO1 activates (+) PCK1; G6PC; FBP1; PPARGC1A
- PPARGC1A activates (+) Biological rhythms
- FBP1 (any of FBP1, FBP2) activates (+) Gluconeogenesis
- G6PC (any of G6PC1, G6PC2, G6PC3) activates (+) Gluconeogenesis
- PCK1 (any of PCK1, PCK2) activates (+) Gluconeogenesis
- TSC1 TSC2 inhibits (-) RHEB
- RHEB activates (+) MTOR
- MTOR activates (+) RPS6KB1
- MTOR inhibits (-) EIF4EBP1
- EIF4EBP1 inhibits (-) EIF4E
- RPS6KB1 (any of RPS6KB1, RPS6KB2) activates (+) RPS6
- PDE3B inhibits (-) 3',5'-cyclic AMP
- 3',5'-cyclic AMP activates (+) PRKACA
- PRKACA (any of PRKACA, PRKACB, PRKACG, PRKAR1A, PRKAR1B, PRKAR2A, PRKAR2B) activates (+) LIPE
- LIPE activates (+) Lipid metabolism
- PPP1CA (any of PPP1CA, PPP1CB, PPP1CC, PPP1R3A, PPP1R3C, PPP1R3D, PPP1R3B, PPP1R3F, PPP1R3E) activates (+) GYS1
- PPP1CA (any of PPP1CA, PPP1CB, PPP1CC, PPP1R3A, PPP1R3C, PPP1R3D, PPP1R3B, PPP1R3F, PPP1R3E) inhibits (-) CALML6
- CALML6 (any of CALML6, CALML5, PHKA1, PHKA2, PHKB, PHKG1, PHKG2, CALM1, CALM2, CALM3, CALML3) activates (+) PYGB
- PYGB (any of PYGB, PYGL, PYGM) inhibits (-) starch
- GYS1 (any of GYS1, GYS2) activates (+) starch
- SH2B2 activates (+) RAPGEF1 CBLC
- RAPGEF1 CBLC (any of RAPGEF1, CBLC, CBL, CBLB) activates (+) TRIP10 RHOQ; EXOC7 RHOQ
- EXOC7 RHOQ activates (+) SLC2A4
- TRIP10 RHOQ activates (+) SLC2A4
- SLC2A4 activates (+) D-glucopyranose
- SHC2 (any of SHC2, SHC4, SHC3, SHC1) activates (+) GRB2
- GRB2 activates (+) SOS1
- SOS1 (any of SOS1, SOS2) activates (+) HRAS
- HRAS (any of HRAS, KRAS, NRAS) activates (+) ARAF
- ARAF (any of ARAF, RAF1, BRAF) activates (+) MAP2K1
- MAP2K1 (any of MAP2K1, MAP2K2) activates (+) MAPK1
- MAPK1 (any of MAPK1, MAPK3) activates (+) MKNK2; ELK1
- ELK1 activates (+) Transcription regulation
- MKNK2 (any of MKNK2, MKNK1) activates (+) EIF4E
- EIF4E (any of EIF4E, EIF4E1B, EIF4E2) activates (+) Translation regulation